Enzyme: SAK
Species: Drosophila melanogaster
Database: iPTMnet
Note: the organism is that of the substrates

Substrates (phosphorylation sites) (1):
- SAK (Sak kinase): S293 (RLIMS-P); PMID 24184097
